Curated chemical-gene interactions, Comparative Toxicogenomics Database
Organism: Danio rerio

The compound results in increased expression of mRNA:
- ccl34a.4, esr1, ifng1, il10, il11a, il12a, il1b, il6, nkap, nos2a, tnfa (PMID 29195089)
- ins, pck1 (PMID 30218961)

The compound results in decreased expression of mRNA:
- hk1, irs1, irs2a (PMID 30218961)

The compound results in increased expression of protein:
- cat (PMID 29195089)
- ins (PMID 30218961)

Interactions in context:
- Fulvestrant inhibits the reaction [the compound results in increased expression of IL1B mRNA] (PMID 29195089)
- pyrrolidine dithiocarbamic acid inhibits the reaction [the compound results in increased expression of IL1B mRNA] (PMID 29195089)
- Rosiglitazone inhibits the reaction [the compound results in increased expression of PCK1 mRNA] (PMID 30218961)

Effects on cell and tissue processes:
- the compound affects cell redox homeostasis, in Embryo, Nonmammalian (PMID 29195089)
- [the compound affects cell redox homeostasis] which results in increased abundance of Antioxidants, in Embryo, Nonmammalian (PMID 29195089)
- the compound results in increased hatching, in Embryo, Nonmammalian (PMID 29195089)
- the compound results in increased lipid oxidation, in Embryo, Nonmammalian (PMID 29195089)
- [the compound results in increased lipid oxidation] which results in increased abundance of Malondialdehyde, in Embryo, Nonmammalian (PMID 29195089)
- the compound results in increased negative regulation of glycolytic process, in Liver (PMID 30218961)
- the compound results in increased negative regulation of multicellular organism growth, in Embryo, Nonmammalian (PMID 29195089)
- the compound results in increased positive regulation of gluconeogenesis, in Liver (PMID 30218961)
- the compound results in increased positive regulation of nitric oxide biosynthetic process, in Embryo, Nonmammalian (PMID 29195089)
- the compound results in increased positive regulation of reactive oxygen species biosynthetic process, in Embryo, Nonmammalian (PMID 29195089)
- the compound results in increased positive regulation of superoxide dismutase activity, in Embryo, Nonmammalian (PMID 29195089)

Compound: 4,4'-bisphenol F (MeSH C008745)
